GOSR1: pathway-derived functional interactions
Reactome functional interaction network. Organism: Homo sapiens.

GOSR1 is acted on by [activation] RAB33B.
GOSR1 is functionally linked, without direction, to [same complex, shared input] ANK1, ANK2, ANK3, ARCN1, BET1, BET1L, CD55, CD59, COG1, COG2, COG3, COG4, COG5, COG6, COG7, COG8, COPA, COPB1, COPB2, COPE, COPG1, COPG2, COPZ1, COPZ2, CUX1, FOLR1, GOLGA2, GOLGB1, GORASP1, INS, KDELR1, NAPA, NSF, RAB1B, SPTA1, SPTAN1, SPTB, SPTBN1, SPTBN2, SPTBN4, SPTBN5, STX5, TMED10, TMED2, TMED3, TMED7, TMED9, TMEM115, USO1, YKT6.
GOSR1 is functionally linked, without direction, to [same complex] GOLGA5, GOLIM4, GOSR2.